Ortholog: solute carrier family 15 (oligopeptide transporter), member 2
KEGG ortholog K14637
Symbol: SLC15A2, PEPT2

[Functional classification]
KEGG Orthology (KO) > Brite Hierarchies > Protein families: signaling and cellular processes > Transporters
Transporters > Solute carrier family (SLC) > SLC15: Proton oligopeptide cotransporter

[Genes in model organisms]
Homo sapiens (human): SLC15A2
Mus musculus (house mouse): Slc15a2
Rattus norvegicus (rat): Slc15a2
Danio rerio (zebrafish): slc15a2

[Cross-references]
GO: 0015333
TC: 2.A.17.4.4 2.A.17.4.5

[References]
Daniel H and Kottra G. The proton oligopeptide cotransporter family SLC15 in physiology and pharmacology. Pflugers Arch 447:610-8 (2004) doi:10.1007/s00424-003-1101-4
